Activation of TRKA receptors

Organism: Homo sapiens
Source: Reactome R-HSA-187015; GO: cell surface receptor protein tyrosine kinase signaling pathway (GO:0007169)

Trk receptors can either be activated by neurotrophins or by two G-protein-coupled receptors (GPCRs) although the biological relevance of GPCRs remains to be shown.
References, PMID: 16939974

Part of: Signaling by NTRK1 (TRKA)
Contains the pathways:
- TRKA activation by NGF
- NGF-independant TRKA activation

Participating genes (sub-pathways included) (6): ADCYAP1, ADCYAP1R1, ADORA2A, NGF, NTRK1, NTRK2